Relations of Homo sapiens PNPLA3 in Comparative Toxicogenomics Database, through Pathway Commons
Gene-to-gene relations here were derived automatically, often by joining two papers through a shared chemical. They need not mean that one gene acts on the other.

PNPLA3 has its expression controlled by INS [PMID 28628672]; NOG [PMID 27188386]; TNF [PMID 30547786].
PNPLA3 is affected by 17beta-estradiol [PMID 20106945]; 2,3,7,8-tetrachlorodibenzodioxine [PMID 20106945, 21724226, 22539624, 22977169, 23238561, 26238291 and 1 more]; 2-palmitoylglycerol [PMID 37199045]; 3-isobutyl-1-methyl-7H-xanthine [PMID 28628672]; 4,4'-sulfonyldiphenol [PMID 28628672]; O-methyleugenol [PMID 32234424]; acrylamide [PMID 32763439]; aflatoxin B1 [PMID 20106945, 21641981, 27153756]; aristolochic acid A [PMID 33212167]; arsenite(3-) [PMID 23974009]; azathioprine [PMID 22623647]; benzo[a]pyrene [PMID 20064835, 21632981, 26238291, 32234424]; bisphenol F [PMID 28628672]; cadmium atom [PMID 21120746, 35301059]; cisplatin [PMID 27392435]; copper(II) sulfate [PMID 19549813]; cyclosporin A [PMID 20106945, 25562108, 27989131]; dexamethasone [PMID 28628672]; dicrotophos [PMID 28302478]; dorsomorphin [PMID 27188386]; enilconazole [PMID 32201337]; entinostat [PMID 26272509, 27188386]; fluoxetine [PMID 37386098]; hexadecanoic acid [PMID 30547786]; hydrogen peroxide [PMID 20044591].
PNPLA3 is affected by indometacin [PMID 28628672]; isosilybin [PMID 36347319]; isotretinoin [PMID 20436886]; methotrexate [PMID 17400583]; methylarsonous acid [PMID 23487506]; methylmercury chloride [PMID 23179753, 27188386]; nickel atom [PMID 24768652, 25583101]; oleic acid [PMID 30547786]; paracetamol [PMID 21420995, 22230336, 29067470, 32479839]; perfluorononanoic acid [PMID 32588087]; perfluorooctane-1-sulfonic acid [PMID 36864359]; perfluorooctanoic acid [PMID 37738295]; phenobarbital [PMID 19482888, 23091169, 27180240]; phenylmercury acetate [PMID 26272509, 27188386]; propanal [PMID 26079696]; quercetin [PMID 17032037, 21632981]; sodium arsenite [PMID 29301061, 36209798]; sunitinib [PMID 31533062]; thimerosal [PMID 27188386]; trichostatin A [PMID 24935251]; urethane [PMID 28818685]; valproic acid [PMID 17963808, 24489787, 25979313, 26272509, 27188386, 29154799]; vorinostat [PMID 27188386].